Data on one enzyme class from the literature (BRENDA)
Reaction: acetyl-CoA + H2O + 3-(hydroxyphosphinoyl)pyruvate = phosphinomethylmalate + CoA

Natural substrates and products:
- no substrates: propionyl-CoA or butanoyl-CoA and alpha-oxoacids such as pyruvate, 2-oxoglutarate, deamino-2-oxodemethylphosphinotricin or phosphonopyruvate; Streptomyces hygroscopicus, Streptomyces hygroscopicus SF-1293 [Shimotohno 1988]
- acetyl-CoA + H2O + 3-(hydroxyphosphinoyl)pyruvate -> phosphinomethylmalate + CoA; Streptomyces hygroscopicus, Streptomyces hygroscopicus SF-1293 [Shimotohno 1988]
- acetyl-CoA + H2O + oxaloacetic acid -> ? + CoA; Streptomyces hygroscopicus, Streptomyces hygroscopicus SF-1293 [Shimotohno 1988]

Substrates and products:
- acetyl-CoA + H2O + 3-(hydroxyphosphinoyl)pyruvate -> phosphinomethylmalate + CoA; Streptomyces hygroscopicus, Streptomyces hygroscopicus SF-1293 [Shimotohno 1990]

Activators (+):
- Co2+ (or Mn2+, required); Streptomyces hygroscopicus [Shimotohno 1990]
- Mn2+ (or Co2+, required); Streptomyces hygroscopicus [Shimotohno 1990]

Inhibitors (-):
- 2-oxoglutarate (1 mM, 18% inhibition); Streptomyces hygroscopicus [Shimotohno 1990]
- 4-chloromercuribenzoate (0.1 mM, 100% inhibition); Streptomyces hygroscopicus [Shimotohno 1990]
- 4-chloromercuribenzoate (0.1 mM, 2% residual activity); Streptomyces hygroscopicus [Shimotohno 1988]
- ATP (1 mM, 35% inhibition); Streptomyces hygroscopicus [Shimotohno 1990]
- Ca2+ (1 mM, 54% residual activity); Streptomyces hygroscopicus [Shimotohno 1988]
- EDTA (0.05 mM, 100% inhibition); Streptomyces hygroscopicus [Shimotohno 1990]
- EDTA (0.05 mM, almost complete inactivation); Streptomyces hygroscopicus [Shimotohno 1988]
- Fe2+ (1 mM, 50% residual activity); Streptomyces hygroscopicus [Shimotohno 1988]
- iodoacetamide (1 mM, 82% inhibition); Streptomyces hygroscopicus [Shimotohno 1990]
- iodoacetic acid (1 mM, 18% residual activity); Streptomyces hygroscopicus [Shimotohno 1988]
- Mg2+ (1 mM, 44% residual activity); Streptomyces hygroscopicus [Shimotohno 1988]
- phosphate buffer (not inhibitory at 10 mM, 50% loss of activity in 100 mM phosphate buffer); Streptomyces hygroscopicus [Shimotohno 1988]
- Zn2+ (1 mM, 24% residual activity); Streptomyces hygroscopicus [Shimotohno 1988]

KM:
- 0.052 mM for acetyl-CoA (pH 8.0, 30°C); Streptomyces hygroscopicus [Shimotohno 1988]
- 0.069 mM for acetyl-CoA (pH 8.0, 30°C); Streptomyces hygroscopicus [Shimotohno 1990]
- 0.13 mM for oxaloacetic acid (pH 8.0, 30°C); Streptomyces hygroscopicus [Shimotohno 1988]
- 0.36 mM for 3-(hydroxyphosphinoyl)pyruvate (pH 8.0, 30°C); Streptomyces hygroscopicus [Shimotohno 1990]
- 0.385 mM for 3-(hydroxyphosphinoyl)pyruvate (pH 8.0, 30°C); Streptomyces hygroscopicus [Shimotohno 1988]

Specific activity:
- 546.8 µmol/min/mg (pH 8.0, 30°C); Streptomyces hygroscopicus [Shimotohno 1988]

Subunits:
- dimer (2 * 48000, SDS-PAGE); Streptomyces hygroscopicus [Shimotohno 1988]

Molecular weight:
- 48000 Da (2 * 48000, SDS-PAGE); Streptomyces hygroscopicus [Shimotohno 1988]
- 90000-98000 Da (gel fitlration); Streptomyces hygroscopicus [Shimotohno 1988]

pH optimum:
- 8; Streptomyces hygroscopicus [Shimotohno 1988]

Temperature optimum:
- 30 °C; Streptomyces hygroscopicus [Shimotohno 1988]

Storage:
- 4°C, lyophilized powder, 5% loss of activity within 3 months; Streptomyces hygroscopicus [Shimotohno 1988]

Enzyme: EC 2.3.3.18: 2-phosphinomethylmalate synthase.
Class: Transferases > Acyltransferases > Acyl groups converted into alkyl groups on transfer
Synonyms: 2-phosphinomethylmalic acid synthase, pmmS
KEGG pathways: Biosynthesis of secondary metabolites; Phosphonate and phosphinate metabolism
MetaCyc pathways: phosalacine biosynthesis; phosphinothricin tripeptide biosynthesis
Protein:
- Pmms (Q9LCB4); Streptomyces hygroscopicus, Streptomyces hygroscopicus SF-1293 [Shimotohno 1990, Shimotohno 1988]
Names used:
- 2-phosphinomethylmalic acid synthase; Streptomyces hygroscopicus [Shimotohno 1988]
- pmmS; Streptomyces hygroscopicus [Shimotohno 1988]

References:
[Shimotohno 1990] Shimotohno, K.; Seto, H.; Imai, S.; Murakami, T. Purification and characterization of citrate synthase from Streptomyces hygroscopicus SF-1293 and comparison of its properties with those of 2-phosphinomethylmalic acid synthase (1990), Agric. Biol. Chem., 54, 463-470.
[Shimotohno 1988] Shimotohno, K.; Seto, H.; Ōtake, N.; Imai, S.; Murakami, T. Studies on the biosynthesis of bialaphos (SF-1293). 8. Purification and characterization of 2-phosphinomethylmalic acid synthase from Streptomyces hygroscopicus SF-1293 (1988), J. Antibiot., 41, 1057-1065.